octadecanoate(in) = octadecanoate(out)
Rhea reaction RHEA:39807

Left side:
- octadecanoate (inside): CHEBI:25629; formula C18H35O2, charge -1; SMILES CCCCCCCCCCCCCCCCCC(=O)[O-]
Right side:
- octadecanoate (outside): CHEBI:25629; formula C18H35O2, charge -1; SMILES CCCCCCCCCCCCCCCCCC(=O)[O-]
Reaction SMILES (left to right): CCCCCCCCCCCCCCCCCC(=O)[O-]>>CCCCCCCCCCCCCCCCCC(=O)[O-]
Status: approved, transport across a membrane, chemically balanced.
Gene Ontology function: GO:0005324 long-chain fatty acid transmembrane transporter activity
Specific form of: a long-chain fatty acid(out) = a long-chain fatty acid(in) (RHEA:39283)

Enzymes curated in Swiss-Prot (5 proteins, 5 organisms):
- Bos taurus (Bovine): CD36, Platelet glycoprotein 4 (P26201; by similarity)
- Homo sapiens (Human): CD36, Platelet glycoprotein 4 (P16671; curator inference; PMID:21395585)
- Mesocricetus auratus (Golden hamster): CD36, Platelet glycoprotein 4 (P70110; by similarity)
- Mus musculus (Mouse): Cd36, Platelet glycoprotein 4 (Q08857; curator inference; PMID:32958780)
- Rattus norvegicus (Rat): Cd36, Platelet glycoprotein 4 (Q07969; by similarity)

Literature: PMID:22859366
